Interactions of decidual natural killer cells (dNKs) and extravillous trophoblast (EVTs) at the maternal-fetal interface
Crosstalk between decidual natural killer cells and extravillous trophoblasts at the maternal-fetal interface: current status and future perspectives. Yeqi Qiu, et al. Front Immunol. 2025;16(NA). PMC12586042, F2

Interactions of decidual natural killer cells (dNKs) and extravillous trophoblast (EVTs) at the maternal-fetal interface. Different combinations of the highly polymorphic maternal killer cell immunoglobulin-like receptors (both activating and inhibitory KIRs) expressed by the dNKs and fetal HLA-C/G/E expressed by EVTs can lead to altered secretion of cytokines and chemokines by dNKs (CSF2, XCL1, CCL5, and CSF1), which are associated with the development of placentation. The effect of HLA-E expressed by EVT engaging inhibitory CD94-NKG2A is to inhibit cytotoxic signaling, while the role of activating CD94-NKG2C receptors on dNKs is not yet fully understood. LILRB1 has a high affinity for binding to HLA-G molecules expressed on EVTs. The interaction between HLA-G on EVTs and KIR2DL4 on dNKs activates the NF-κB signaling pathway in dNKs, promoting the secretion of interlukine-8 (IL-8) and interferon-inducible protein-10 (IP-10), which in turn promotes EVT invasion. However, the secretion of IFN-γ and TNF-α secreted by dNKs can also lead to the apoptosis of EVTs and inhibit their invasion. Additionally, EVTs can also regulate the immune function of dNKs by secreting extracellular vesicles (EVs), although the exact mechanisms of this action are still unknown. (Image created with BioRender.com, with permission)

Text mining of the figure suggests these Homo sapiens genes: CSF2, CCL5, CSF1, HLA-C, HLA-E, KIR2DL4, TNF, HLA-G
Text mining of the figure suggests these Mus musculus genes: Csf2, Ccl5, Csf1, Tnf
